Organism: Homo sapiens
Type: enzyme
EC: 3.4.19.12
Location: Cytoplasm
General function: Involved in binding
Specific function: May function as a ubiquitin-protein or polyubiquitin hydrolase involved both in the processing of ubiquitin precursors and of ubiquitinated proteins. May therefore play an important role regulatory role at the level of protein turnover by preventing degradation of proteins through the removal of conjugated ubiquitin. Essential component of TGF-beta/BMP signaling cascade. Deubiquitinates monoubiquitinated SMAD4, opposing the activity of E3 ubiquitin-protein ligase TRIM33. Monoubiquitination of SMAD4 hampers its ability to form a stable complex with activated SMAD2/3 resulting in inhibition of TGF- beta/BMP signaling cascade. Deubiqitination of SMAD4 by USP9X re- empowers its competence to mediate TGF-beta signaling
Domains: UCH (PF00443)

## Associated metabolites
Water; TGF-beta

## Gene Ontology
Function: ubiquitin thiolesterase activity; thiolester hydrolase activity; hydrolase activity; catalytic activity; hydrolase activity, acting on ester bonds
Process: metabolic process; catabolic process; macromolecule catabolic process; cellular macromolecule catabolic process; modification-dependent macromolecule catabolic process; modification-dependent protein catabolic process; ubiquitin-dependent protein catabolic process

## References
PMID 9381176, PMID 14759258, PMID 12815422, PMID 8922996, PMID 9384609, PMID 10581029, PMID 19246359

Protein: Probable ubiquitin carboxyl-terminal hydrolase FAF-Y (gene USP9Y, UniProt O00507, HMDBP10127); also called Deubiquitinating enzyme FAF-Y, Fat facets protein-related, Y-linked, Ubiquitin thiolesterase FAF-Y, Ubiquitin-specific protease 9, Y chromosome, Ubiquitin-specific-processing protease FAF-Y